Left side:
- 3 x malonyl-CoA [malonyl-CoA(5−)]: CHEBI:57384; formula C24H33N7O19P3S, charge -5; SMILES CC(C)(COP(=O)([O-])OP(=O)([O-])OC[C@H]1O[C@@H](n2cnc3c(N)ncnc32)[C@H](O)[C@@H]1OP(=O)([O-])[O-])[C@@H](O)C(=O)NCCC(=O)NCCSC(=O)CC(=O)[O-]
- acetyl-CoA [acetyl-CoA(4−)]: CHEBI:57288; formula C23H34N7O17P3S, charge -4; SMILES CC(=O)SCCNC(=O)CCNC(=O)[C@H](O)C(C)(C)COP(=O)([O-])OP(=O)([O-])OC[C@H]1O[C@@H](n2cnc3c(N)ncnc32)[C@H](O)[C@@H]1OP(=O)([O-])[O-]
- S-adenosyl-L-methionine [S-adenosyl-L-methionine zwitterion]: CHEBI:59789; formula C15H23N6O5S, charge 1; SMILES C[S+](CC[C@H]([NH3+])C(=O)[O-])C[C@H]1O[C@@H](n2cnc3c(N)ncnc32)[C@H](O)[C@@H]1O
- H(+) [hydron]: CHEBI:15378; formula H, charge 1; SMILES [H+]
Right side:
- 3-methylorsellinate: CHEBI:146372; formula C9H9O4, charge -1; SMILES Cc1cc(O)c(C)c(O)c1C(=O)[O-]
- S-adenosyl-L-homocysteine [S-adenosyl-L-homocysteine zwitterion]: CHEBI:57856; formula C14H20N6O5S, charge 0; SMILES Nc1ncnc2c1ncn2[C@@H]1O[C@H](CSCC[C@H]([NH3+])C(=O)[O-])[C@@H](O)[C@H]1O
- 3 x CO2 [carbon dioxide]: CHEBI:16526; formula CO2, charge 0; SMILES O=C=O
- 4 x CoA [coenzyme A(4−)]: CHEBI:57287; formula C21H32N7O16P3S, charge -4; SMILES CC(C)(COP(=O)([O-])OP(=O)([O-])OC[C@H]1O[C@@H](n2cnc3c(N)ncnc32)[C@H](O)[C@@H]1OP(=O)([O-])[O-])[C@@H](O)C(=O)NCCC(=O)NCCS
Reaction SMILES (left to right): CC(C)(COP(=O)([O-])OP(=O)([O-])OC[C@H]1O[C@@H](N2C=NC3=C2N=CN=C3N)[C@H](O)[C@@H]1OP(=O)([O-])[O-])[C@@H](O)C(=O)NCCC(=O)NCCSC(=O)CC(=O)[O-].CC(C)(COP(=O)([O-])OP(=O)([O-])OC[C@H]1O[C@@H](N2C=NC3=C2N=CN=C3N)[C@H](O)[C@@H]1OP(=O)([O-])[O-])[C@@H](O)C(=O)NCCC(=O)NCCSC(=O)CC(=O)[O-].CC(C)(COP(=O)([O-])OP(=O)([O-])OC[C@H]1O[C@@H](N2C=NC3=C2N=CN=C3N)[C@H](O)[C@@H]1OP(=O)([O-])[O-])[C@@H](O)C(=O)NCCC(=O)NCCSC(=O)CC(=O)[O-].CC(=O)SCCNC(=O)CCNC(=O)[C@H](O)C(C)(C)COP(=O)([O-])OP(=O)([O-])OC[C@H]1O[C@@H](N2C=NC3=C2N=CN=C3N)[C@H](O)[C@@H]1OP(=O)([O-])[O-].C[S+](CC[C@H]([NH3+])C(=O)[O-])C[C@H]1O[C@@H](N2C=NC3=C2N=CN=C3N)[C@H](O)[C@@H]1O.[H+]>>CC1=C(C(=O)[O-])C(O)=C(C)C(O)=C1.NC1=NC=NC2=C1N=CN2[C@@H]1O[C@H](CSCC[C@H]([NH3+])C(=O)[O-])[C@@H](O)[C@H]1O.O=C=O.O=C=O.O=C=O.CC(C)(COP(=O)([O-])OP(=O)([O-])OC[C@H]1O[C@@H](N2C=NC3=C2N=CN=C3N)[C@H](O)[C@@H]1OP(=O)([O-])[O-])[C@@H](O)C(=O)NCCC(=O)NCCS.CC(C)(COP(=O)([O-])OP(=O)([O-])OC[C@H]1O[C@@H](N2C=NC3=C2N=CN=C3N)[C@H](O)[C@@H]1OP(=O)([O-])[O-])[C@@H](O)C(=O)NCCC(=O)NCCS.CC(C)(COP(=O)([O-])OP(=O)([O-])OC[C@H]1O[C@@H](N2C=NC3=C2N=CN=C3N)[C@H](O)[C@@H]1OP(=O)([O-])[O-])[C@@H](O)C(=O)NCCC(=O)NCCS.CC(C)(COP(=O)([O-])OP(=O)([O-])OC[C@H]1O[C@@H](N2C=NC3=C2N=CN=C3N)[C@H](O)[C@@H]1OP(=O)([O-])[O-])[C@@H](O)C(=O)NCCC(=O)NCCS
Status: approved, chemically balanced.

Enzymes curated in Swiss-Prot (2 proteins, 2 organisms):
- Aspergillus nidulans (strain FGSC A4 / ATCC 38163 / CBS 112.46 / NRRL 194 / M139) (Emericella nidulans): cicF, Non-reducing polyketide synthase cicF (Q5AZ32; physiological direction left-to-right; experimental; PMID:22510154)
- Preussia isomera (Coprophilous fungus) (Honoratia pisana): Preu3, Non-reducing polyketide synthase Preu3 (P9WET6; physiological direction left-to-right; experimental; PMID:35602042)

Literature: PMID:22510154

These participants make up RHEA:64500: 3 malonyl-CoA + acetyl-CoA + S-adenosyl-L-methionine + H(+) = 3-methylorsellinate + S-adenosyl-L-homocysteine + 3 CO2 + 4 CoA
